RHEA:52464: 17beta-estradiol + UDP-alpha-D-glucuronate = 17beta-estradiol 17-O-(beta-D-glucuronate) + UDP + H(+)

Participants:
- 17beta-estradiol [17β-estradiol]: CHEBI:16469; formula C18H24O2, charge 0; SMILES C[C@]12CC[C@@H]3c4ccc(O)cc4CC[C@H]3[C@@H]1CC[C@@H]2O
- UDP-alpha-D-glucuronate [UDP-α-D-glucuronate(3−)]: CHEBI:58052; formula C15H19N2O18P2, charge -3; SMILES O=C([O-])[C@H]1O[C@H](OP(=O)([O-])OP(=O)([O-])OC[C@H]2O[C@@H](n3ccc(=O)[nH]c3=O)[C@H](O)[C@@H]2O)[C@H](O)[C@@H](O)[C@@H]1O
- 17beta-estradiol 17-O-(beta-D-glucuronate) [17β-estradiol 17-glucosiduronate]: CHEBI:82961; formula C24H31O8, charge -1; SMILES C[C@]12CC[C@@H]3c4ccc(O)cc4CC[C@H]3[C@@H]1CC[C@@H]2O[C@@H]1O[C@H](C(=O)[O-])[C@@H](O)[C@H](O)[C@H]1O
- UDP [UDP(3−)]: CHEBI:58223; formula C9H11N2O12P2, charge -3; SMILES O=c1ccn([C@@H]2O[C@H](COP(=O)([O-])OP(=O)([O-])[O-])[C@@H](O)[C@H]2O)c(=O)[nH]1
- H(+) [hydron]: CHEBI:15378; formula H, charge 1; SMILES [H+]
Reaction SMILES (left to right): [H][C@@]12CCC3=CC(O)=CC=C3[C@@]1([H])CC[C@]1(C)[C@@H](O)CC[C@@]21[H].O=C1C=CN([C@@H]2O[C@H](COP(=O)([O-])OP(=O)([O-])O[C@H]3O[C@H](C(=O)[O-])[C@@H](O)[C@H](O)[C@H]3O)[C@@H](O)[C@H]2O)C(=O)N1>>[H][C@@]12CCC3=C(C=CC(O)=C3)[C@@]1([H])CC[C@]1(C)[C@@H](O[C@@H]3O[C@H](C(=O)[O-])[C@@H](O)[C@H](O)[C@H]3O)CC[C@@]21[H].O=C1C=CN([C@@H]2O[C@H](COP(=O)([O-])OP(=O)([O-])[O-])[C@@H](O)[C@H]2O)C(=O)N1.[H+]
Status: approved, chemically balanced.
Gene Ontology function: GO:0015020 glucuronosyltransferase activity
Specific form of: alcohol glucuronate acceptor + UDP-alpha-D-glucuronate = a beta-D-glucuronoside + UDP + H(+) (RHEA:63692)

Enzymes curated in Swiss-Prot (12 proteins, 3 organisms):
- Homo sapiens (Human): UGT2B17, UDP-glucuronosyltransferase 2B17 (O75795; physiological direction left-to-right; experimental; PMID:18719240, PMID:23288867); UGT2A1, UDP-glucuronosyltransferase 2A1 (P0DTE4; physiological direction left-to-right; experimental; PMID:18719240); UGT2B7, UDP-glucuronosyltransferase 2B7 (P16662; physiological direction left-to-right; experimental; PMID:18719240); UGT1A3, UDP-glucuronosyltransferase 1A3 (P35503; physiological direction left-to-right; experimental; PMID:15472229, PMID:18719240, PMID:23288867); UGT1A10, UDP-glucuronosyltransferase 1A10 (Q9HAW8; physiological direction left-to-right; experimental; PMID:18719240, PMID:23288867)
- Rattus norvegicus (Rat): Ugt2b17, UDP-glucuronosyltransferase 2B17 (P08542; physiological direction left-to-right; experimental; PMID:18719240); Ugt2b1, UDP-glucuronosyltransferase 2B1 (P09875; physiological direction left-to-right; experimental; PMID:18719240); Ugt2a1, UDP-glucuronosyltransferase 2A1 (P36510; physiological direction left-to-right; by similarity); Ugt2b7, UDP-glucuronosyltransferase 2B7 (Q62789; physiological direction left-to-right; by similarity); Ugt1a3, UDP-glucuronosyltransferase 1A3 (Q64637; physiological direction left-to-right; by similarity)
- Mus musculus (Mouse): Ugt2b17, UDP-glucuronosyltransferase 2B17 (P17717; physiological direction left-to-right; by similarity); Ugt2a1, UDP-glucuronosyltransferase 2A1 (Q80X89; physiological direction left-to-right; by similarity)

Literature: PMID:15472229, PMID:23288867, PMID:18719240
